Clavulanate (cpd04065) in ModelSEED biochemistry

formula C8H8NO5, charge -1, mass 198.0; SMILES O=C([O-])[C@H]1/C(=C/CO)O[C@@H]2CC(=O)N21; InChIKey HZZVJAQRINQKSD-PBFISZAISA-M

Synonyms: (2R,3Z,5R)-3-(2-hydroxyethylidene)-7-oxo-4-oxa-1-azabicyclo[3.2.0]heptane-2-carboxylate; (2R,5R,Z)-3-(2-hydroxyethylidene)-7-oxo-4-oxa-1-aza-bicyclo[3.2.0]heptane-2-carboxylate; (3R,5R)-clavulanic acid; Clavulanic acid; clavulanic acid; clavulanic acid anion

KEGG C06662; MetaCyc CPD-9261; ChEBI 487869

Formed in:
- NADPH + H+ + Clavulanate-9-aldehyde <=> NADP + Clavulanate (rxn14321)
- H2O [inside] + ATP [inside] + Clavulanate [inside] => ADP [inside] + Phosphate [inside] + H+ [inside] + Clavulanate [outside] (rxn18865, EC 3.6.3.44)
- NADPH + H+ + (3R,5R)-clavaldehyde <=> NADP + Clavulanate (rxn25218)
Consumed in:
- Clavulanate => 2 H+ + Clavulanate-9-aldehyde (rxn03768)